USP7 (ubiquitin specific peptidase 7 (herpes virus-associated))
Signalling relations curated in SPIKE. Organism: Homo sapiens.

- Downstream: USP7 activates (+) MDM2 by deubiqitination [Meulmeester 2005, PMID 15916963]
- Downstream: USP7 activates (+) MDM4 by deubiqitination [Meulmeester 2005, PMID 15916963]
- Downstream: USP7 activates (+) Foxos by deubiqitination, acting on FOXO1 [van der Horst 2007, PMID 17522590]
- Downstream: USP7 activates (+) MARCHF7 by deubiqitination [Nathan 2008, PMID 18410486]
- Downstream: USP7 activates (+) CLSPN by deubiqitination [Bassermann 2009, PMID 19680264] [Spardy 2009, PMID 19706760]
- Downstream: USP7 activates (+) TP53 by deubiqitination [Birks 2008, PMID 18375498] [Hollstein 2010, PMID 19918835]
- Interacts with: TRAF5 (IP) [PMID 16713569]; DNAJA3 (IP) [PMID 16713569]; RELB (Y2H) [PMID 14743216, 17145710]; FOXO4 [PMID 16964248]; TRAF1 (IP) [PMID 16713569]; HECW1 (IP) [PMID 16713569]; DBP [PMID 15140983]; CREB3L3 (IP) [PMID 16713569]; TBCB (IP) [PMID 16713569]; RPS27A (Y2H) [PMID 17145710]; ACD (IP) [PMID 16713569]; ATXN1 (IP) [PMID 16713569]; ARNT2 (IP) [PMID 16713569]; RNF220 (Y2H) [PMID 16713569]; PICK1 (IP) [PMID 16713569]; BEND5 (Y2H) [PMID 16713569]; EWSR1 (IP) [PMID 16713569]; MARCHF7 (IP) [PMID 16713569]; MAGEE1 (IP) [PMID 16713569]; TRAF4 (IP) [PMID 16713569]; USP7 (IP) [PMID 16111684]; USP7 (IP) [PMID 16111684]; TRAF3 (IP) [PMID 16713569]; ZMYND8 (IP) [PMID 16713569]; KLHL8 (IP) [PMID 16713569]
- Interacts with: CTNNAL1 (IP) [PMID 16713569]; PLEKHO1 (Y2H) [PMID 16713569, 17145710]; BCOR (IP) [PMID 16713569]; UBA52 (IP) [PMID 16713569]; NECAB2 (IP) [PMID 16713569]; SYVN1 (IP) [PMID 16713569]; TRIM22 (IP) [PMID 16713569]; TMPO (IP) [PMID 16713569]; RUVBL2 (Y2H) [PMID 17145710, 17353931]; PEG3 (IP) [PMID 16713569]; PPL (IP) [PMID 16713569]; TRAF6 (IP) [PMID 16713569]; ANAPC2 (IP) [PMID 16713569]; TRO (IP) [PMID 16713569]; SH3GLB1 (IP) [PMID 20562859]; FOXO3 [PMID 16964248]; ERBIN (Y2H) [PMID 16713569]; TANK (IP) [PMID 16713569]; TP53 (IP) [PMID 11923872, 16713569]; HERPUD1 (IP) [PMID 16713569]; TRAF2 (IP) [PMID 16713569]; ATG10 (IP) [PMID 20562859]; KPNA2 (IP) [PMID 16713569]; RADIL (Y2H) [PMID 16713569]; RNPS1 (Y2H) [PMID 17145710, 17353931]
- Interacts with: MDM2 (Y2H) [PMID 17145710]; MAGEB2 (Y2H) [PMID 17145710, 17353931]; DAXX (Y2H) [PMID 16845383, 17145710]; KLHDC10 (IP) [PMID 20562859]; WWP2 (IP) [PMID 16713569]; ZNF423 (IP) [PMID 16713569]; HTRA2 (IP) [PMID 16713569]